MNXR193710: reaction in the MetaNetX namespace

Reaction: UDP (MNXM1102128) + alpha-D-Gal-(1->6)-alpha-D-Man-(1->2)-alpha-D-Man-(1->3)-alpha-D-GalNAc-PP-Und (MNXM1132766) + H(+) (MNXM1) = UDP-alpha-D-galactose (MNXM1104754) + alpha-D-Man-(1->2)-alpha-D-Man-(1->3)-alpha-D-GalNAc-PP-Und (MNXM1132765)
Mass and charge balanced.
Compounds:
- UDP (MNXM1102128; chebi:58223), C9H11N2O12P2, charge -3, SMILES O=C1C=CN([C@@H]2O[C@H](COP(=O)([O-])OP(=O)([O-])[O-])[C@@H](O)[C@H]2O)C(=O)N1
- alpha-D-Gal-(1->6)-alpha-D-Man-(1->2)-alpha-D-Man-(1->3)-alpha-D-GalNAc-PP-Und (MNXM1132766; metacycM:CPD-24149), C81H133NO27P2, charge -2, SMILES CC(=O)N[C@H]1[C@@H](OP(=O)([O-])OP(=O)([O-])OC/C=C(/C)CC/C=C(/C)CC/C=C(/C)CC/C=C(/C)CC/C=C(/C)CC/C=C(/C)CC/C=C(/C)CC/C=C(/C)CC/C=C(\C)CC/C=C(\C)CCC=C(C)C)O[C@H](CO)[C@H](O)[C@@H]1O[C@H]1O[C@H](CO)[C@@H](O)[C@H](O)[C@@H]1O[C@H]1O[C@H](CO[C@H]2O[C@H](CO)[C@H](O)[C@H](O)[C@H]2O)[C@@H](O)[C@H](O)[C@@H]1O
- H(+) (MNXM1; mnx:PROTON), H, charge 1, SMILES [H+]
- UDP-alpha-D-galactose (MNXM1104754; chebi:66914), C15H22N2O17P2, charge -2, SMILES O=C1C=CN([C@@H]2O[C@H](COP(=O)([O-])OP(=O)([O-])O[C@H]3O[C@H](CO)[C@H](O)[C@H](O)[C@H]3O)[C@@H](O)[C@H]2O)C(=O)N1
- alpha-D-Man-(1->2)-alpha-D-Man-(1->3)-alpha-D-GalNAc-PP-Und (MNXM1132765; metacycM:CPD-24148), C75H123NO22P2, charge -2, SMILES CC(=O)N[C@H]1[C@@H](OP(=O)([O-])OP(=O)([O-])OC/C=C(/C)CC/C=C(/C)CC/C=C(/C)CC/C=C(/C)CC/C=C(/C)CC/C=C(/C)CC/C=C(/C)CC/C=C(/C)CC/C=C(\C)CC/C=C(\C)CCC=C(C)C)O[C@H](CO)[C@H](O)[C@@H]1O[C@H]1O[C@H](CO)[C@@H](O)[C@H](O)[C@@H]1O[C@H]1O[C@H](CO)[C@@H](O)[C@H](O)[C@@H]1O
EC numbers: 2.4.1

The same reaction in each source database:
- MetaCyc RXN-22168: UDP-alpha-D-galactose + alpha-D-Man-(1->2)-alpha-D-Man-(1->3)-alpha-D-GalNAc-PP-Und => alpha-D-Gal-(1->6)-alpha-D-Man-(1->2)-alpha-D-Man-(1->3)-alpha-D-GalNAc-PP-Und + UDP + H+
